# NAD-diphthamide ADP-ribosyltransferase
KEGG ortholog K00776
Symbol: tox
EC: 2.4.2.36

Functional classification:
* KEGG Orthology (KO) > Brite Hierarchies > Protein families: signaling and cellular processes > Transporters
* KEGG Orthology (KO) > Brite Hierarchies > Protein families: signaling and cellular processes > Bacterial toxins
* Enzymes > 2. Transferases > 2.4  Glycosyltransferases > 2.4.2  Pentosyltransferases > 2.4.2.36  NAD+---diphthamide ADP-ribosyltransferase
* Transporters > Other transporters > Pores ion channels
* Bacterial toxins > Type III toxins: Intracellular toxins > ADP-ribosyltransferase > Diphtheria toxin (DT)

Cross-references:
* GO: 0047286
* TC: 1.C.7.1

References:
* Greenfield L et al. Nucleotide sequence of the structural gene for diphtheria toxin carried by corynebacteriophage beta. Proc Natl Acad Sci U S A 80:6853-7 (1983) PMID:6316330
* Ueda K and Hayaishi O. ADP-ribosylation. Annu Rev Biochem 54:73-100 (1985) PMID:3927821
